Organism: Burkholderia pseudomallei (strain 1710b)

Member: Acyl carrier protein, gene acpP (BURPS1710b_2904), UniProt Q3JQ68
  Location: Cytoplasm
  Function: Carrier of the growing fatty acid chain in fatty acid biosynthesis.
  Evidence for the pathway: by sequence model
Member: Beta-ketoacyl-[acyl-carrier-protein] synthase III, gene fabH (BURPS1710b_2907), UniProt Q3JQ65, EC 2.3.1.180
  malonyl-[ACP] + acetyl-CoA + H(+) = 3-oxobutanoyl-[ACP] + CO2 + CoA [RHEA:12080]
  Location: Cytoplasm
  Function: Catalyzes the condensation reaction of fatty acid synthesis by the addition to an acyl acceptor of two carbons from malonyl-ACP. Catalyzes the first condensation reaction which initiates fatty acid synthesis and may therefore play a role in governing the total rate of fatty acid production. Possesses both acetoacetyl-ACP synthase and acetyl transacylase activities. Its substrate specificity determines the biosynthesis of branched-chain and/or straight-chain of fatty acids.
  Evidence for the pathway: by sequence model
Member: Enoyl-[acyl-carrier-protein] reductase [NADH], gene fabV (BURPS1710b_1803), UniProt Q3JT99, EC 1.3.1.9
  a 2,3-saturated acyl-[ACP] + NAD(+) = a (2E)-enoyl-[ACP] + NADH + H(+) [RHEA:10240]
  Evidence for the pathway: by sequence model

Pathway: fatty acid biosynthesis (lipid metabolism) in Burkholderia pseudomallei (strain 1710b).
